EC 2.7.4.B2: polyphosphate-AMP phosphotransferase (BRENDA)
Reaction: AMP + (Phosphate)n = ADP + (Phosphate)n-1
Class: Transferases > Transferring phosphorus-containing groups > Phosphotransferases with a phosphate group as acceptor
Synonyms: PADP, PAP, phosphotransferase, polyphosphate-adenylate, poly(P):AMP phosphotransferase, poly-P/AMP phosphotransferase, polyP-AMP phosphotransferase, polyP:AMP phosphotransferase, polyphosphate(polyP)-AMP phosphotransferase, polyphosphate-AMP phosphotransferase, polyphosphate: AMP phosphotransferase, polyphosphate:ADP phosphotransferase, polyphosphate:AMP phosphotransferase, poylphosphate-AMP phosphotransferase, pPAP2, PPT